Caption: Alterations of RBC glycolysis, the pentose phosphate pathway, and glutathione and one-carbon metabolism as a function of the age of the mouse. Dots represent distinct biological replicates for six- (red), 15- (green), and 25-month-old mice (blue). * cross-talk between glutathione homeostasis and glyoxylate pathway. ** cross-talk between methionine and one-carbon metabolism.
Paper: Parabiosis Incompletely Reverses Aging-Induced Metabolic Changes and Oxidant Stress in Mouse Red Blood Cells. Evan J. Morrison, et al. Nutrients. 2019 Jun;11(6):1337. PMC6627295, Figure 2
Pathway figure: Alterations of RBC glycolysis, the pentose phosphate pathway, and glutathione and one-carbon metabolism as a function of the age of the mouse
